cannabigerol
Mus musculus, Comparative Toxicogenomics Database, MeSH C037036

Cannabigerol results in decreased expression of mRNA:
- Adcy9, Camk2b, Casp8, Clock, Creb1, Drd2, Eif2ak3, Ern1, Gnal, Map3k5, Parp4, Pld1, Ppp3r1, Prkcb, Shank1, Slc18a1, Slc1a2, Slc38a1 (PMID 33019509)

Cannabigerol results in increased expression of mRNA:
- Adcy5, Akt1, Atf4, Bcl2l1, Dlgap1, Gnai2, Gnb4, Hap1, Prkca, Slc32a1 (PMID 33019509)
- Fabp4 (PMID 30611848)

Interactions in context:
- cannabigerol promotes the reaction [[INS protein co-treated with Dexamethasone co-treated with 1-Methyl-3-isobutylxanthine] results in increased expression of FABP4 mRNA] (PMID 30611848)
- cannabigerol promotes the reaction [[INS protein co-treated with Dexamethasone co-treated with 1-Methyl-3-isobutylxanthine] results in increased expression of PPARG mRNA] (PMID 30611848)
- cannabigerol binds to and results in increased activity of PPARA protein (PMID 30611848)
- cannabigerol binds to and results in increased activity of PPARG protein (PMID 30611848)

Effects on cell and tissue processes:
- cannabigerol inhibits the reaction [[Iodoacetic Acid affects ATP metabolic process] which results in decreased abundance of Adenosine Triphosphate], in Hippocampus, Neurons, Cell Line (PMID 31104297)
- cannabigerol inhibits the reaction [Glutamic Acid results in decreased cellular metabolic process], in Hippocampus, Neurons, Cell Line, Transformed (PMID 22971837)
- cannabigerol inhibits the reaction [Glutamic Acid results in increased ferroptosis], in Hippocampus, Neurons, Cell Line (PMID 31104297)
- cannabigerol promotes the reaction [[INS protein co-treated with Dexamethasone co-treated with 1-Methyl-3-isobutylxanthine] results in increased positive regulation of lipid storage], in 3T3-L1 Cells (PMID 30611848)
